Ligand: Npnt+Fras1+Frem2
Organism: Mus musculus

Receptors in cell-cell communication lists:
1. Itga8+Itgb1: listed by CellChatDB v2; NPNT signalling; ecm-receptor; KEGG: mmu04512